An enzyme

Reaction:
* (1) ATP + a [protein]-L-serine = diphosphate + a [protein]-O-(5'-adenylyl)-L-serine
* (1) ATP + a [protein]-L-threonine = diphosphate + a [protein]-O-(5'-adenylyl)-L-threonine
* (1) ATP + a [protein]-L-tyrosine = diphosphate + a [protein]-O-(5'-adenylyl)-L-tyrosine

Substrates:
* ATP; [protein]-L-serine; [protein]-L-threonine; [protein]-L-tyrosine

Products:
* diphosphate; [protein]-O-(5'-adenylyl)-L-serine; [protein]-O-(5'-adenylyl)-L-threonine; [protein]-O-(5'-adenylyl)-L-tyrosine

Name of this enzyme: protein adenylyltransferase
EC 2.7.7.108
Class: Transferases > Transferring phosphorus-containing groups > Nucleotidyltransferases
Systematic name: [protein] L-serine/L-threonine/L-tyrosine adenylyltransferase
Also called: AMPylase; selO (gene name); FMP40 (gene name); SELENOO (gene name); IbpA; VopS; DrrA; FICD (gene name)

Comment:
* The enzyme, commonly referred to as AMPylase, transfers an adenylyl (adenosine 5'-phosphate) group from ATP to L-serine, L-threonine, and L-tyrosine residues in its target protein substrates. AMPylation is found in both prokaryotes and eukaryotes. In bacteria AMPylases are abundant enzymes that either regulate the function of endogenous bacterial proteins or are translocated into host cells to hijack host cell signalling processes. Metazoans AMPylases are either enzymes containing a conserved Fic domain that primarily modify the ER-resident chaperone BiP, or mitochondrial selenocysteine-containing proteins (SelO) involved in redox signalling.

Orthologs:
* protein adenylyltransferase VopS (vopS, K26088)
* cell filamentation protein, protein adenylyltransferase (fic, FICD, K04095): human FICD; E. coli fic
* effector protein DrrA/SidM (drrA, sidM, K15480)
* protein adenylyltransferase / cysteine protease (ibpA, pfhB2, K26083)
* protein adenylyltransferase (SELENOO, selO, K08997): human SELENOO; budding yeast FMP40; Arabidopsis AT5G13030; E. coli selO

History:
* EC 2.7.7.108 created 2022

References:
* Xiao J et al. Structural basis of Fic-mediated adenylylation. Nat Struct Mol Biol 17:1004-10 (2010) PMID:20622875
* Palanivelu DV et al. Fic domain-catalyzed adenylylation: insight provided by the structural analysis of the type IV secretion system effector BepA. Protein Sci 20:492-9 (2011) PMID:21213248
* Truttmann MC et al. The Caenorhabditis elegans Protein FIC-1 Is an AMPylase That Covalently Modifies Heat-Shock 70 Family Proteins, Translation Elongation Factors and Histones. PLoS Genet 12:e1006023 (2016) PMID:27138431
* Sreelatha A et al. Protein AMPylation by an Evolutionarily Conserved Pseudokinase. Cell 175:809-821.e19 (2018) PMID:30270044
* Bardwell L. Pseudokinases: Flipping the ATP for AMPylation. Curr Biol 29:R23-R25 (2019) PMID:30620911
* Chatterjee BK and Truttmann MC. Fic and non-Fic AMPylases: protein AMPylation in metazoans. Open Biol 11:210009 (2021) PMID:33947243
